MNXR174794: monosaccharide-transporting ATPase

Reaction: H(+) (MNXM1) [side 1] + alpha-L-rhamnose (MNXM3536) [side 1] + ADP (MNXM40333) [side 1] + phosphate (MNXM9) [side 1] = alpha-L-rhamnose (MNXM3536) [side 2] + ATP (MNXM3) [side 1] + H2O (WATER) [side 1]
Mass and charge balanced. Transport between compartments.
Compounds:
- H(+) (MNXM1; mnx:PROTON), H, charge 1, SMILES [H+]
- alpha-L-rhamnose (MNXM3536; chebi:27907), C6H12O5, charge 0, SMILES C[C@@H]1O[C@@H](O)[C@H](O)[C@H](O)[C@H]1O
- ADP (MNXM40333; chebi:456216), C10H12N5O10P2, charge -3, SMILES NC1=NC=NC2=C1N=CN2[C@@H]1O[C@H](COP(=O)([O-])OP(=O)([O-])[O-])[C@@H](O)[C@H]1O
- phosphate (MNXM9; chebi:43474), HO4P, charge -2, SMILES [H]OP(=O)([O-])[O-]
- ATP (MNXM3; chebi:30616), C10H12N5O13P3, charge -4, SMILES NC1=NC=NC2=C1N=CN2[C@@H]1O[C@H](COP(=O)([O-])OP(=O)([O-])OP(=O)([O-])[O-])[C@@H](O)[C@H]1O
- H2O (WATER; mnx:WATER), H2O, charge 0, SMILES [H]O[H]
EC numbers: 3.6.3.17 (Transferred entry: 7.5.2.8)

The same reaction in each source database:
- ModelSEED rxn18474 (monosaccharide-transporting ATPase; 3.6.3.17-RXN.ce.metaexp.RHAMNOSE_RHAMNOSE; ATP phosphohydrolase (monosaccharide-importing)): H2O [inside] + ATP [inside] + alpha-L-Rhamnose [outside] = ADP [inside] + Phosphate [inside] + H+ [inside] + alpha-L-Rhamnose [inside]
